IGLV3-1: pathway-derived functional interactions
Reactome functional interaction network. Organism: Homo sapiens.

IGLV3-1 acts on [catalysis, same complex, shared input] VAV2, VAV3.
IGLV3-1 acts on [catalysis] C2, C4A, C4B, GAB2, GRAP2, ITK, LAT, LAT2, LCP2, PRKCQ, RAC1, SHC1, TEC.
IGLV3-1 acts on and is acted on by [activation, catalysis, same complex, shared input] C1QA, C1QB, C1QC.
IGLV3-1 acts on and is acted on by [catalysis, same complex, shared input] BLNK, BTK, CD247, CD3G, CD79A, CD79B, FCGR1A, FCGR2A, FCGR3A, GRB2, IGHD, IGHG1, IGHG2, IGHG3, IGHG4, IGHM, IGHV, IGHV1-2, IGHV1-46, IGHV1-69, IGHV2-5, IGHV2-70, IGHV3-11, IGHV3-13, IGHV3-23, IGHV3-30, IGHV3-33, IGHV3-48, IGHV3-53, IGHV3-7, IGHV3-9, IGHV4-34, IGHV4-39, IGHV4-59, IGHV7-81, IGLC1, IGLC2, IGLC3, IGLC6, IGLC7, NCK1, PLCG1, PLCG2, SH3KBP1, SOS1, VAV1.
IGLV3-1 acts on and is acted on by [catalysis, shared input] IGKC, IGKV1-12, IGKV1-16, IGKV1-17, IGKV1-33, IGKV1-39, IGKV1-5, IGKV1D-12, IGKV1D-16, IGKV2-29, IGKV2-30, IGKV2D-28, IGKV2D-30, IGKV2D-40, IGKV3-11, IGKV3-15, IGKV3-20, IGKV3D-20, IGKV4-1, IGKV5-2, IGLV, IGLV1-40, IGLV1-44, IGLV1-47, IGLV1-51, IGLV2-11, IGLV2-14, IGLV2-23, IGLV2-8, IGLV3-19, IGLV3-21, IGLV3-25, IGLV3-27, IGLV6-57, IGLV7-43, V1-11, V1-13, V1-16, V1-20, V1-3, V1-5, V1-7, V1-9, V2-11, V2-15, V2-17, V2-19, V2-8, V3-2, V3-3, V3-4, V4-1, V4-2, V4-6, V5-1, V5-4, V5-6.
IGLV3-1 inhibits (-) and is acted on by [catalysis, inhibition, same complex] LYN.
IGLV3-1 inhibits (-) and is acted on by [catalysis, inhibition] BLK, FYN.
IGLV3-1 is acted on by [activation] CRP.
IGLV3-1 is acted on by [catalysis, inhibition, same complex, shared input] SYK.
IGLV3-1 is acted on by [catalysis] FGR, HCK, SRC, YES1.
IGLV3-1 is functionally linked, without direction, to [same complex, same reaction, shared input] CD22, PTPN6.
IGLV3-1 is functionally linked, without direction, to [same complex, shared input] CRK, DOCK1, ELMO1, ELMO2, FCAMR, FCER1A, FCER1G, FCGR2B, MS4A2, PIK3CA, PIK3CB, PIK3R1, PIK3R2, SERPING1.
IGLV3-1 is functionally linked, without direction, to [same complex] AMBP, C1R, C1S, IGHA1, IGHA2, IGHE, JCHAIN.
IGLV3-1 is functionally linked, without direction, to [shared input] ACTR2, ACTR3, ARPC1A, ARPC1B, ARPC2, ARPC3, ARPC4, ARPC5, MYH2, MYO1C.